# Liposarcoma, Dedifferentiated
Organism: Homo sapiens
Source: DisGeNet, disease

Members (6):
1. CDK4, FASN, HMGA2, MDM2, NF1, YEATS4